Reaction: reduced [NADPH--hemoprotein reductase] + pregnenolone + O2 = oxidized [NADPH--hemoprotein reductase] + 17alpha-hydroxypregnenolone + H2O
Not balanced or not checked.
Compounds:
- reduced [NADPH--hemoprotein reductase] (MNXM1090405; rheaG:11964)
- pregnenolone (MNXM735193; chebi:16581), C21H32O2, charge 0, SMILES CC(=O)[C@H]1CC[C@H]2[C@@H]3CC=C4C[C@@H](O)CC[C@]4(C)[C@H]3CC[C@]12C
- O2 (MNXM735438; chebi:15379), O2, charge 0, SMILES O=O
- oxidized [NADPH--hemoprotein reductase] (MNXM1090406; rheaG:11965)
- 17alpha-hydroxypregnenolone (MNXM730460; chebi:28750), C21H32O3, charge 0, SMILES CC(=O)[C@@]1(O)CC[C@H]2[C@@H]3CC=C4C[C@@H](O)CC[C@]4(C)[C@H]3CC[C@@]21C
- H2O (WATER; mnx:WATER), H2O, charge 0, SMILES [H]O[H]

The same reaction in each source database:
- Rhea: pregnenolone + reduced [NADPH--hemoprotein reductase] + O2 = 17alpha-hydroxypregnenolone + oxidized [NADPH--hemoprotein reductase] + H2O + H(+)

Names: steroid 17alpha-monooxygenase
EC numbers: 1.14.14.19 (steroid 17alpha-monooxygenase)
Source identifiers: Rhea 50236
MetaNetX MNXR169463
